# DNMT3B+KIF4A+TOP2A
Organism: Homo sapiens
Identifier: complex of O95239_P11388_Q9UBC3

Regulation collected from pathway and interaction resources:
1. Signalling regulators without a cited paper, each activates DNMT3B+KIF4A+TOP2A: NCAPD3+NCAPG2+NCAPH2+SMC2+SMC4 [KEGG-MEDICUS]

Intercellular roles and location: intracellular